MNXR193048: reaction in the MetaNetX namespace

Reaction: NAD(P) (MNXM137) + deoxycholate (MNXM738432) = NAD(P)H (MNXM162231) + 12alpha-hydroxy-3-oxo-5beta-cholan-24-oate (MNXM29311)
Not balanced or not checked.
Compounds:
- NAD(P) (MNXM137; metacycM:NAD-P-OR-NOP), C21H25N7O14P2*, charge -1, SMILES [*]O[C@@H]1[C@H](O)[C@@H](COP(=O)([O-])OP(=O)([O-])OC[C@H]2O[C@@H]([N+]3=CC=CC(C(N)=O)=C3)[C@H](O)[C@@H]2O)O[C@H]1N1C=NC2=C(N)N=CN=C21
- deoxycholate (MNXM738432; chebi:23614), C24H39O4, charge -1, SMILES C[C@H](CCC(=O)[O-])[C@H]1CC[C@H]2[C@@H]3CC[C@@H]4C[C@H](O)CC[C@]4(C)[C@H]3C[C@H](O)[C@]12C
- NAD(P)H (MNXM162231; metacycM:NADH-P-OR-NOP), C21H26N7O14P2*, charge -2, SMILES [*]O[C@@H]1[C@H](O)[C@@H](COP(=O)([O-])OP(=O)([O-])OC[C@H]2O[C@@H](N3C=CCC(C(N)=O)=C3)[C@H](O)[C@@H]2O)O[C@H]1N1C=NC2=C1N=CN=C2N
- 12alpha-hydroxy-3-oxo-5beta-cholan-24-oate (MNXM29311; chebi:87734), C24H37O4, charge -1, SMILES C[C@H](CCC(=O)[O-])[C@H]1CC[C@H]2[C@@H]3CC[C@@H]4CC(=O)CC[C@]4(C)[C@H]3C[C@H](O)[C@]12C
EC numbers: 1.1.1

The same reaction in each source database:
- MetaCyc RXN-21337: deoxycholate + NAD(P)+ <=> 3-dehydrodeoxycholate + NAD(P)H + H+
